# PANDA (promoter of CDKN1A antisense DNA damage activated RNA)

Organism: Homo sapiens
Source: OmniPath curated lncRNA targets

Targets, direction not stated (8):
- BCL2 (BCL2 apoptosis regulator): ncRDeathDB; PMID 25719249
- BIK (BCL2 interacting killer): ncRDeathDB; PMID 21642992
- APAF1 (apoptotic peptidase activating factor 1): ncRDeathDB; PMID 21642992
- PIDD1 (p53-induced death domain protein 1): ncRDeathDB; PMID 21642992
- RASA1 (RAS p21 protein activator 1): ncRDeathDB; PMID 25501747
- FAS (Fas cell surface death receptor): ncRDeathDB; PMID 21642992
- NFYA (nuclear transcription factor Y subunit alpha): ncRDeathDB; PMID 23222637, 25719249
- TP53 (tumor protein p53): ncRDeathDB; PMID 25719249
